GARP complex
Organism: Saccharomyces cerevisiae S288C
Source: CYC2008 curated catalogue

Subunits:
1. VPS51
2. VPS52
3. VPS53
4. VPS54

Method: Affinity Capture-MS
References: PMID 12377769